Candidate Homo sapiens genes, from OCR of the figure and alias matching: PYCARD, NLRP3, IL1B, IL18

Caption: Schematic representation of the signaling pathway of the NOD-like receptors (NLR) containing a Pyrin Domain 3 (NLRP3) inflammasome following myocardial ischemic injury. Extracellular debris and intracellular stress signals activate the “danger sensor” NLRP3. NLRP3 recruits the adaptor protein ASC and the effector enzyme caspase-1. Caspase-1 converts the pro-forms of IL-1β and IL-18 into the biologically active forms, which are released into the interstitial space. In severe cases, the persistent inflammasome activity induces cell death. The release of active IL-1β and IL-18 induces further myocardial damage and ventricular dysfunction.
Paper: Targeting the Innate Immune Response to Improve Cardiac Graft Recovery after Heart Transplantation: Implications for the Donation after Cardiac Death. Stefano Toldo, et al. Int J Mol Sci. 2016 Jun;17(6):958. PMC4926491, F4
Pathway figure: Schematic representation of the signaling pathway of the NOD-like receptors (NLR) containing a Pyrin Domain 3 (NLRP3) inflammasome following myocardial ischemic injury
